GABAB Receptor Agonist R-Baclofen Reverses Altered Auditory Reactivity and Filtering in the Cntnap2 Knock-Out Rat
GABAB Receptor Agonist R-Baclofen Reverses Altered Auditory Reactivity and Filtering in the Cntnap2 Knock-Out Rat. Dorit Möhrle, et al. Front Integr Neurosci. 2021;15:710593. PMC8417788, F1

Hypothetical simplified primary and modulatory neural circuitry underlying acoustic startle response and prepulse inhibition with presumed or confirmed neurotransmitters. In the primary ASR pathway (orange), the startle pulse sound information is transmitted via the auditory nerve to cochlear root neurons (CRN) in rodents which give short-latency input to the PnC (Pontine Reticular Nucleus, Caudal). These neurons project directly to cranial and spinal cord motoneurons to produce the motor response. Multiple pathways have been identified for sensorimotor gating modulating ASR. The acoustic prepulse is processed through the ascending auditory pathway (gray dotted frame) via the cochlear nucleus (CN) and the inferior colliculus. From there the prepulse information is transmitted directly or indirectly to the pedunculopontine tegmental nucleus (PPT) and neighboring region laterodorsal tegmental nucleus. Projections from the PPT to the PnC mediate PPI as a form of feed-forward inhibition. The PPT receives modulatory input (green pathway) from a variety of brain structures that can influence PPI e.g., linked with fear and arousal. Abbreviations: ACh, Acetyl choline; GABA, gamma aminobutyric acid; Glu, Glutamate; Gly, Glycine; DA, Dopamine; 5-HT, Serotonine; NA, Noradrenaline, SP, Substance P. Based on data and information from Lauer et al. (), Fulcher et al. (), and Gómez-Nieto et al. ().
